PIB2, Pib2p (Saccharomyces cerevisiae S288c)

Lipid-related gene in the LIPID MAPS Proteome Database (LMP007067). Gene ID 852861. UniProt P53191.

Synonyms: -
GO function: metal ion binding (IEA)
GO component: membrane (IEA); vacuole (IEA)
Domains: FYVE zinc finger; Zinc finger, FYVE-related; Zinc finger, FYVE/PHD-type; Zinc finger, RING/FYVE/PHD-type